Organism: Homo sapiens
EC: 2.7.1.3
Copies in the complex: 2

Reactions catalysed
D-Fructose + Adenosine triphosphate => Fructose 1-phosphate + Adenosine diphosphate
Adenosine triphosphate + D-Fructose <=> Adenosine diphosphate + D-Fructose 1-phosphate

Enzyme or complex: Ketohexokinase (KHK, UniProt P50053)